Relations of Homo sapiens ABHD8 in Comparative Toxicogenomics Database, through Pathway Commons
Gene-to-gene relations here were derived automatically, often by joining two papers through a shared chemical. They need not mean that one gene acts on the other.

ABHD8 has its expression controlled by PPARA [PMID 19710929].
ABHD8 is affected by 2-methylcholine [PMID 21179406]; Lactic Acid [PMID 30851411]; aristolochic acid A [PMID 33212167]; benzo[a]pyrene [PMID 27901495]; bis(2-chloroethyl) sulfide [PMID 25102026]; bisphenol A [PMID 31601247]; lead(0) [PMID 28903495]; pirinixic acid [PMID 19710929]; propanal [PMID 26079696]; sodium arsenite [PMID 34032870]; toluene [PMID 26717081]; urethane [PMID 28818685]; valproic acid [PMID 29154799].